Organism: Influenza A virus (A/Niigata/137/96 (H3N2))
EC: 3.2.1.18
Specific function: Catalyzes the removal of terminal sialic acid residues from viral and cellular glycoconjugates. Cleaves off the terminal sialic acids on the glycosylated HA during virus budding to facilitate virus release. Additionally helps virus spread through the circulation by further removing sialic acids from the cell surface. These cleavages prevent self-aggregation and ensure the efficient spread of the progeny virus from cell to cell. Otherwise, infection would be limited to one round of replication. Described as a receptor-destroying enzyme because it cleaves a terminal sialic acid from the cellular receptors. May facilitate viral invasion of the upper airways by cleaving the sialic acid moieties on the mucin of the airway epithelial cells. Likely to plays a role in the budding process through its association with lipid rafts during intracellular transport. May additionally display a raft-association independent effect on budding. Plays a role in the determination of host range restriction on replication and virulence. Sialidase activity in late endosome/lysosome traffic seems to enhance virus replication.
Domains: Neur (PF00064)

Gene Ontology:
Biological process: carbohydrate metabolic process; viral budding from plasma membrane
Cellular component: integral to membrane; host cell plasma membrane; virion membrane
Molecular function: metal ion binding; exo-alpha-(2->3)-sialidase activity; exo-alpha-(2->6)-sialidase activity; exo-alpha-(2->8)-sialidase activity

References:
PMID 9733841, PMID 16192481, PMID 15567494, PMID 15744059

Protein: Neuraminidase (gene NA, UniProt O91745, HMDBP14410)